RHEA:58588: dihydroprecondylocarpine acetate + NADPH = (+)-vincadifformine + acetate + NADP(+)

Left side:
- dihydroprecondylocarpine acetate: CHEBI:142770; formula C23H29N2O4, charge 1; SMILES CCC1C=[N+]2CCc3c([nH]c4ccccc34)[C@@](COC(C)=O)(C(=O)OC)[C@H]1CC2
- NADPH [NADPH(4−)]: CHEBI:57783; formula C21H26N7O17P3, charge -4; SMILES NC(=O)C1=CN([C@@H]2O[C@H](COP(=O)([O-])OP(=O)([O-])OC[C@H]3O[C@@H](n4cnc5c(N)ncnc54)[C@H](OP(=O)([O-])[O-])[C@@H]3O)[C@@H](O)[C@H]2O)C=CC1
Right side:
- (+)-vincadifformine [(+)-vincadifformine(1+)]: CHEBI:142830; formula C21H27N2O2, charge 1; SMILES CC[C@@]12CCC[NH+]3CC[C@@]4(C(=C(C(=O)OC)C1)Nc1ccccc14)[C@H]32
- acetate: CHEBI:30089; formula C2H3O2, charge -1; SMILES CC(=O)[O-]
- NADP(+) [NADP(3−)]: CHEBI:58349; formula C21H25N7O17P3, charge -3; SMILES NC(=O)c1ccc[n+]([C@@H]2O[C@H](COP(=O)([O-])OP(=O)([O-])OC[C@H]3O[C@@H](n4cnc5c(N)ncnc54)[C@H](OP(=O)([O-])[O-])[C@@H]3O)[C@@H](O)[C@H]2O)c1
Reaction SMILES (left to right): [H][C@]12CC[N+](=CC1CC)CC/C1=C(\NC3=C1C=CC=C3)[C@@]2(COC(C)=O)C(=O)OC.NC(=O)C1=CN([C@@H]2O[C@H](COP(=O)([O-])OP(=O)([O-])OC[C@H]3O[C@@H](N4C=NC5=C4N=CN=C5N)[C@H](OP(=O)([O-])[O-])[C@@H]3O)[C@@H](O)[C@H]2O)C=CC1>>[H][C@@]12[NH+]3CCC[C@]1(CC)C/C(C(=O)OC)=C1/NC4=C(C=CC=C4)[C@]12CC3.CC(=O)[O-].NC(=O)C1=CC=C[N+]([C@@H]2O[C@H](COP(=O)([O-])OP(=O)([O-])OC[C@H]3O[C@@H](N4C=NC5=C4N=CN=C5N)[C@H](OP(=O)([O-])[O-])[C@@H]3O)[C@@H](O)[C@H]2O)=C1
Status: approved, chemically balanced.

Enzymes curated in Swiss-Prot (1 proteins, 1 organisms):
- Catharanthus roseus (Madagascar periwinkle) (Vinca rosea): HL3, Hydrolase 3 (A0A2P1GIY2; physiological direction left-to-right; experimental; PMID:30256480)

Literature: PMID:30256480, PMID:31009114
